MNXR105749: Y+LAT2 Utilized transport

Reaction: L-proline (MNXM114) [side 1] + Na(+) (MNXM27) [side 1] + L-tryptophan (MNXM741553) [side 2] = L-proline (MNXM114) [side 2] + Na(+) (MNXM27) [side 2] + L-tryptophan (MNXM741553) [side 1]
Mass and charge balanced. Transport between compartments.
Compounds:
- L-proline (MNXM114; chebi:60039), C5H9NO2, charge 0, SMILES O=C([O-])[C@@H]1CCC[NH2+]1
- Na(+) (MNXM27; chebi:29101), Na, charge 1, SMILES [Na+]
- L-tryptophan (MNXM741553; chebi:57912), C11H12N2O2, charge 0, SMILES [NH3+][C@@H](CC1=CNC2=C1C=CC=C2)C(=O)[O-]

The same reaction in each source database:
- BiGG r1827 (Y+LAT2 Utilized transport): Sodium [cytosol] + L-Proline [cytosol] + L-Tryptophan [extracellular] = L-Tryptophan [cytosol] + Sodium [extracellular] + L-Proline [extracellular]
- VMH r1827: Sodium [extracellular] + L-tryptophan [cytosol] + L-proline [extracellular] => Sodium [cytosol] + L-proline [cytosol] + L-tryptophan [extracellular]
